Pathway figure: MAPK is involved in the biosynthesis of defensive metabolites such as alkaloids, glucosinolates, and phytoalexins
Paper: MAPK regulates secondary metabolism and abiotic stress in horticultural and medicinal plants. Shuanglu Liu, et al. Hortic Res. 2026 Mar;13(3). PMC12977962, F7

Caption: MAPK is involved in the biosynthesis of defensive metabolites such as alkaloids, glucosinolates, and phytoalexins. MAPK cascades integrate pathogen and JA signaling to regulate the biosynthesis of key defensive metabolites, including phytoalexins, glucosinolates, and alkaloids. The OsMAPK6–OsWRKY67–OsNOMT axis promotes sakuranetin accumulation, while OsMAPK3–OsNAC2 activates OsTPS28 and OsCYP71Z2 to enhance oryzalexin production. Upon pathogen perception, the activated OsMAPKK4–OsMAPK6 module phosphorylates OsVQ8, which interacts with OsWRKY10 to fine-tune diterpenoid phytoalexin biosynthesis. In Arabidopsis, both CPK5/6 and MAPK3/6 phosphorylate AtWRKY33, activating indolic glucosinolate and camalexin pathways. In C. roseus, the CrMAPKKK1–CrMAPKK1–CrMAPK3 cascade may phosphorylate CrMYC2 and CrORCA3, activating MIA biosynthetic genes. In N. tabacum, JA-induced NtMAPK4 forms a kinase–phosphatase module with NtPP2C2b to regulate ERF-dependent nicotine biosynthesis, ensuring balanced defense and metabolic output. The figure is created using BioGDP.com [77]. CrORCA3, OCTADECANOID-RESPONSIVE CATHARANTHUS AP2/ERF DOMAIN 3; DPs, diterpenoid phytoalexins; MIA, monoterpenoid indole alkaloid; NtERF221, ETHYLENE RESPONSE FACTOR 221; OsVQ8, VALINE–GLUTAMINE MOTIF-CONTAINING PROTEIN; OsNOMT, naringenin 7-O-methyltransferase; OsCYP71Z2, CYTOCHROME P450 FAMILY 71 SUBFAMILY Z POLYPEPTIDE 2
